A Serum Based Analysis of Ovarian Epithelial Tumorigenesis
A Serum Based Analysis of Ovarian Epithelial Tumorigenesis. Brian Nolen, et al. Gynecol Oncol. ;112(1):47-54. PMC2657848, F2

The Ingenuity Pathway Analysis software package (Ingenuity Systems Inc., Redwood City, CA) was used to identify relationships between identified serum biomarkers and genetic markers associated with ovarian carcinoma subtypes. A. Interactions identified between CEM carcinoma associated serum biomarkers and the following genes: BRAF, KRAS, CTNNBI, PTEN, MAP3K, and PI3K. B. Interactions identified between serous carcinoma associated serum biomarkers and the following genes: AKT2, APOE2, BCL2, HLA-G, MK167, TP53, and WT1. Biomarker outlines: green - increased in the serum of cancer patients, red – decreased in the serum of cancer patients. Interaction labels: A – activation, E – expression, PD – protein-DNA interaction, T – transcription, PP – protein-protein interaction, LO – localization, RB – regulation of binding, solid line – direct relationship, dashed line – indirect relationship.

Automatic matches of the figure's words to Homo sapiens gene names (unchecked): PTEN, FGFR3, FGFRL1, FGFR4, TNFRSF1B, FGFR2, TNF, FGFR1
